Reaction: indole-3-pyruvate (MNXM315) = N(6)-dimethylallyladenine (MNXM727256) + beta-D-ribopyranose (MNXM732914)
Not balanced or not checked.
Compounds:
- indole-3-pyruvate (MNXM315; chebi:17640), C11H8NO3, charge -1, SMILES O=C([O-])C(=O)CC1=CNC2=C1C=CC=C2
- N(6)-dimethylallyladenine (MNXM727256; chebi:17660), C10H13N5, charge 0, SMILES CC(C)=CCNC1=C2N=CNC2=NC=N1
- beta-D-ribopyranose (MNXM732914; chebi:27476), C5H10O5, charge 0, SMILES O[C@@H]1[C@H](O)[C@H](O)CO[C@H]1O

The same reaction in each source database:
- ModelSEED: Indolepyruvate = N6-Dimethylallyladenine + Ribose

Names: RXN-4315; reac_768

Source identifiers: ModelSEED rxn30837
MetaNetX MNXR179454
